hexabromocyclododecane
Ursus maritimus, Comparative Toxicogenomics Database, MeSH C089796

Interactions in context:
- [hexabromocyclododecane analog co-treated with hexabromocyclododecane analog co-treated with hexabromocyclododecane analog] results in increased activity of NR1I2 protein (PMID 25680588)
- hexabromocyclododecane inhibits the reaction [Rosiglitazone results in increased activity of PPARG protein] (PMID 27602593)
